Role of Smurfs in the TGFB/BMP pathways
HECT E3s and human disease. Martin Scheffner, et al. BMC Biochem. 2007;8(Suppl 1):S6-S6. PMC2106370, F2

Role of Smurfs in the TGF-β/BMP pathways. TGF-β ligand stimulates heterodimerization of type I and type II Ser/Thr kinase receptors (labeled R-I and R-II), leading to phosphorylation of type I receptor by type II receptor. This recruits receptor regulated Smads (R-Smads), which become phosphorylated. Upon phosphorylation, R-Smads interact with the common Smad (co-Smad), Smad4, and the complex translocates into the nucleus, where it interacts with co-factors and stimulates transcription of genes involved in differentiation. The pathway is negatively regulated by inhibitory Smads (I-Smads), by SnoN and by Smurfs. Smurfs can interact with and ubiquitylate R-Smads and can be recruited by I-Smads to the receptor, where they induce receptor ubiquitylation and internalization. Furthermore, Smurfs are also involved in SnoN ubiquitylation, and thus are also able to act as positive regulators of this pathway.

Possible Homo sapiens genes, matched automatically to the figure's text: SKIL, TGFB3, TGFB2, TGFB1
